# Sorafenib Action Pathway (SMP0122742, PW124070)

Organism: Homo sapiens
Category: Metabolite Pathway / Drug Action

## Proteins
GTPase HRas (HRAS, P01112); Dual specificity mitogen-activated protein kinase kinase 1 (MAP2K1, Q02750); Dual specificity mitogen-activated protein kinase kinase 2 (MAP2K2, P36507); Sphingosine kinase 2 (SPHK2, Q9NRA0); Vascular endothelial growth factor A (VEGFA, P15692); Vascular endothelial growth factor C (VEGFC, P49767); Vascular endothelial growth factor D (VEGFD, O43915); Solute carrier family 22 member 1 (SLC22A1, O15245); Son of sevenless homolog 1 (SOS1, Q07889); Growth factor receptor-bound protein 2 (GRB2, P62993); FL cytokine receptor (FLT3, P36888); Vascular endothelial growth factor receptor 2 (KDR, P35968); Protein kinase C alpha type (PRKCA, P17252); Vascular endothelial growth factor receptor 3 (FLT4, P35916); Vascular endothelial growth factor receptor 1 (FLT1, P17948); Mast/stem cell growth factor receptor (KIT, P10721); Mast/stem cell growth factor receptor Kit; Kinase; RAF1; Platelet-derived growth factor receptor beta

## Genes in the diagram
FLT3LG, VEGFB, AKT1, PDGFD, PDGFB

## Compounds and other labels in the diagram
Activation; Angiogenesis; Apoptosis; Inhibition; Ligand; Magnesium; Phosphate; Proliferation; Protein; Sorafenib

## Summary
Sorafenib, marketed as Nexavar, is a drug for the treatment of advanced renal cell carcinoma (primary kidney cancer). It is an inhibitor of the RAF kinase protein and cell surface kinases PDGF-beta receptor, VEGF 2 and 3 receptor (many sources also say VEGFR 1), c-KIT receptor, and FLT-3 receptor. Overall, sorafenib targets the Raf/Mek/Erk pathway. The kinases that are targeting are involved in angiogenesis which reduces blood flow to the tumor and also for genetic transcription for cell proliferation and replication. Sorafenib's mechanism of action works by inhibiting the cell surface kinases, which blocks their signalling to RAF and AKT pathways which are responsible for cell proliferation. C-KIT and FLT-3 on tumor cells are inhibited causing their proliferation to stop and the PDGF and VEGF receptors on endothelial cells are inhibited to stop the growth of new blood vessels that bring blood flow to the tumor. Sorafenib also inhibits RAF1 which is a protein that regulates apoptosis of the cell. With RAF1 blocked, apoptosis is not regulated and can occur. Sorafenib is taken orally in a tablet for and enters the bloodstream through the GI tract to be delivered to the site of action.

## References
PMID 29126136, PMID 6298635, PMID 6844927, PMID 6087347, PMID 1279499, PMID 9027509, PMID 2448137, PMID 22827337, PMID 11868160, PMID 17143285, PMID 1322798, PMID 10051406, PMID 8491186, PMID 22628551, PMID 1508179